Possible Homo sapiens genes, matched automatically to the figure's text: HDAC1, DUSP2, DNTTIP1, MMP2
Possible Mus musculus genes, matched automatically to the figure's text: Hdac1, Dusp2, Dnttip1, Mmp2

Caption: A proposed model of the biological function of DNTTTIP1 in nasopharyngeal carcinoma. DNTTIP1 could silence DUSP2 gene expression by recruiting HDAC1 to DUSP2 promoter and maintaining a deacetylated state of histone H3K27. Downregulation of DUSP2 resulted in aberrant activation of the ERK signaling and elevated MMP2 levels, promoting NPC metastasis. Furthermore, the HDAC inhibitor Chidamide could suppress NPC metastasis via regulating the DNTTIP1/HDAC1-DUSP2 axis.
Paper: DNTTIP1 promotes nasopharyngeal carcinoma metastasis via recruiting HDAC1 to DUSP2 promoter and activating ERK signaling pathway. Shirong Ding, et al. eBioMedicine. 2022 Jul;81:104100. PMC9189780, F8
Pathway figure: DNTTIP1 promotes nasopharyngeal carcinoma metastasis via recruiting HDAC1 to DUSP2 promoter and activating ERK signaling pathway
